Left side:
- hexan-3-one [3-hexanone]: CHEBI:89891; formula C6H12O, charge 0; SMILES CCCC(=O)CC
- NADPH [NADPH(4−)]: CHEBI:57783; formula C21H26N7O17P3, charge -4; SMILES NC(=O)C1=CN([C@@H]2O[C@H](COP(=O)([O-])OP(=O)([O-])OC[C@H]3O[C@@H](n4cnc5c(N)ncnc54)[C@H](OP(=O)([O-])[O-])[C@@H]3O)[C@@H](O)[C@H]2O)C=CC1
- O2 [dioxygen]: CHEBI:15379; formula O2, charge 0; SMILES O=O
- H(+) [hydron]: CHEBI:15378; formula H, charge 1; SMILES [H+]
Right side:
- ethyl butanoate [ethyl butyrate]: CHEBI:88764; formula C6H12O2, charge 0; SMILES CCCC(=O)OCC
- NADP(+) [NADP(3−)]: CHEBI:58349; formula C21H25N7O17P3, charge -3; SMILES NC(=O)c1ccc[n+]([C@@H]2O[C@H](COP(=O)([O-])OP(=O)([O-])OC[C@H]3O[C@@H](n4cnc5c(N)ncnc54)[C@H](OP(=O)([O-])[O-])[C@@H]3O)[C@@H](O)[C@H]2O)c1
- H2O [water]: CHEBI:15377; formula H2O, charge 0; SMILES O
Reaction SMILES (left to right): CCCC(=O)CC.NC(=O)C1=CN([C@@H]2O[C@H](COP(=O)([O-])OP(=O)([O-])OC[C@H]3O[C@@H](N4C=NC5=C4N=CN=C5N)[C@H](OP(=O)([O-])[O-])[C@@H]3O)[C@@H](O)[C@H]2O)C=CC1.O=O.[H+]>>CCCC(=O)OCC.NC(=O)C1=CC=C[N+]([C@@H]2O[C@H](COP(=O)([O-])OP(=O)([O-])OC[C@H]3O[C@@H](N4C=NC5=C4N=CN=C5N)[C@H](OP(=O)([O-])[O-])[C@@H]3O)[C@@H](O)[C@H]2O)=C1.[H]O[H]
Status: approved, chemically balanced.

Enzymes curated in Swiss-Prot (5 proteins, 5 organisms):
- Homo sapiens (Human): FMO5, Flavin-containing monooxygenase 5 (P49326; physiological direction left-to-right; experimental; PMID:26771671)
- Cavia porcellus (Guinea pig): FMO5, Flavin-containing monooxygenase 5 (P49109; physiological direction left-to-right; by similarity)
- Mus musculus (Mouse): Fmo5, Flavin-containing monooxygenase 5 (P97872; physiological direction left-to-right; by similarity)
- Oryctolagus cuniculus (Rabbit): FMO5, Flavin-containing monooxygenase 5 (Q04799; physiological direction left-to-right; by similarity)
- Rattus norvegicus (Rat): Fmo5, Flavin-containing monooxygenase 5 (Q8K4C0; physiological direction left-to-right; by similarity)

Literature: PMID:26771671

These participants make up RHEA:54844: hexan-3-one + NADPH + O2 + H(+) = ethyl butanoate + NADP(+) + H2O
